EC 1.14.18.4: phosphatidylcholine 12-monooxygenase

Other names: oleate Delta(12)-hydroxylase; ricinoleic acid synthase
Class: Oxidoreductases (EC 1.-.-.-) > Acting on paired donors, with incorporation or reduction of molecular oxygen. The oxygen incorporated need not be derived from O2 (EC 1.14.-.-) > With another compound as one donor, and incorporation of one atom of oxygen (EC 1.14.18.-)
Reaction catalysed:
- a 1-acyl-2-(9Z)-octadecenoyl-sn-glycero-3-phosphocholine + 2 Fe(II)-[cytochrome b5] + O2 + 2 H(+) = a 1-acyl-2-[(R)-12-hydroxyoleoyl]-sn-glycero-3-phosphocholine + 2 Fe(III)-[cytochrome b5] + H2O
Rhea reactions: a 1-acyl-2-(9Z)-octadecenoyl-sn-glycero-3-phosphocholine + 2 Fe(II)-[cytochrome b5] + O2 + 2 H(+) = a 1-acyl-2-[(R)-12-hydroxyoleoyl]-sn-glycero-3-phosphocholine + 2 Fe(III)-[cytochrome b5] + H2O (RHEA:46360)
Comments:
- The enzyme, characterized from the plant Ricinus communis (castor bean), is involved in production of the 12-hydroxylated fatty acid ricinoleate.
- The enzyme requires a cytochrome b5 as the electron donor.
- Formerly EC 1.14.13.26.
Pathways recorded on its proteins:
- Lipid metabolism; monounsaturated fatty acid biosynthesis (1)

Swiss-Prot proteins (1 in 1 organisms):
- Ricinus communis (Castor bean): FAH12 (Q41131)
